Compound: 3alpha-Ethynyl-3-hydroxy-5alpha-androstan-17-one
KEGG compound C15158

[Properties]
Formula: C21H30O2
Exact mass: 314.2246
Mol weight: 314.4617

[Cross-references]
PubChem: 17396155
ChEBI: 79676
NIKKAJI: J2.793.191J
